Operon: ydiY
Organism: Escherichia coli K-12 MG1655
Source: RegulonDB 14.5
Location: 1805325-1806083, reverse strand
Promoter sequences: the transcription start is the capital letter

Genes in order:
1. ydiY (b1722): acid-inducible putative outer membrane protein YdiY

Transcription units:
- ydiY; repressed by Nac. Weak evidence.
